Curated chemical-gene interactions, Comparative Toxicogenomics Database
Organism: Homo sapiens

The compound affects the expression of mRNA:
- ABCC3, GADD45A, HMOX1 (PMID 29890265)

Interactions in context:
- SLC13A2 protein results in increased uptake of and affects the susceptibility to the compound (PMID 36087010)

Effects on cell and tissue processes:
- the compound affects ATP metabolic process, in Kidney Tubules, Proximal, Cells, Cultured (PMID 23827505)
- the compound affects cell growth, in Hep G2 Cells (PMID 29890265)
- [4-amylcinnamoylanthranilic acid co-treated with 2,3-dimethylsuccinic acid] inhibits the reaction [[Sodium results in increased dicarboxylic acid transport] which results in increased uptake of the compound], in Kidney Tubules, Proximal, Cells, Cultured (PMID 36087010)
- 4-amylcinnamoylanthranilic acid inhibits the reaction [[Sodium results in increased dicarboxylic acid transport] which results in increased uptake of the compound], in Kidney Tubules, Proximal, Cells, Cultured (PMID 36087010)
- SLC13A2 inhibits the reaction [[Sodium results in increased dicarboxylic acid transport] which results in increased uptake of the compound], in Kidney Tubules, Proximal, Cells, Cultured (PMID 36087010)
- [estrone sulfate affects export from cell] which results in decreased export of the compound, in Kidney Tubules, Proximal (PMID 36958672)
- [p-Aminohippuric Acid affects export from cell] which results in decreased export of the compound, in Kidney Tubules, Proximal (PMID 36958672)
- the compound affects negative regulation of oxygen metabolic process, in Kidney Tubules, Proximal, Cells, Cultured (PMID 23827505)
- the compound affects positive regulation of cell death, in Kidney Tubules, Proximal, Cells, Cultured (PMID 23827505)
- the compound affects regulation of mitochondrial membrane potential, in Hep G2 Cells (PMID 29890265)
- the compound affects regulation of reactive oxygen species metabolic process, in Kidney Tubules, Proximal, Cells, Cultured (PMID 23827505)

Compound: diglycolic acid (MeSH C571256)
